An enzyme

## Reaction
- 4-methylphenol + 4 oxidized azurin + H2O = 4-hydroxybenzaldehyde + 4 reduced azurin + 4 H+ (overall reaction)
- (1a) 4-methylphenol + 2 oxidized azurin + H2O = 4-hydroxybenzyl alcohol + 2 reduced azurin + 2 H+
- (1b) 4-hydroxybenzyl alcohol + 2 oxidized azurin = 4-hydroxybenzaldehyde + 2 reduced azurin + 2 H+

## Reactions in KEGG
- 2,4-Dimethylphenol + 4 Oxidized azurin + H2O <=> 4-Hydroxy-3-methylbenzaldehyde + 4 Reduced azurin + 4 H+ (R11194)
- 4-Cresol + 4 Oxidized azurin + H2O <=> 4-Hydroxybenzaldehyde + 4 Reduced azurin + 4 H+ (R02675)
- 4-Cresol + 2 Oxidized azurin + H2O <=> p-Hydroxybenzyl alcohol + 2 Reduced azurin + 2 H+ (R12133)
- p-Hydroxybenzyl alcohol + 2 Oxidized azurin <=> 4-Hydroxybenzaldehyde + 2 Reduced azurin + 2 H+ (R12134)

## Substrates
- 4-methylphenol; oxidized azurin; H2O; 4-hydroxybenzyl alcohol

## Products
- 4-hydroxybenzaldehyde; reduced azurin; H+; 4-hydroxybenzyl alcohol

## Pathways
- Toluene degradation (map00623)
- Metabolic pathways (map01100)
- Microbial metabolism in diverse environments (map01120)

The enzyme described above: 4-methylphenol dehydrogenase (hydroxylating)
EC 1.17.9.1
Class: Oxidoreductases > Acting on CH or CH2 groups > With a copper protein as acceptor
Systematic name: 4-methylphenol:oxidized azurin oxidoreductase (methyl-hydroxylating)
Also called: pchCF (gene names); p-cresol-(acceptor) oxidoreductase (hydroxylating); p-cresol methylhydroxylase; 4-cresol dehydrogenase (hydroxylating)

## Comment
- This bacterial enzyme contains a flavin (FAD) subunit and a cytochrome c subunit. The flavin subunit abstracts two hydrogen atoms from the substrate, forming a quinone methide intermediate, then hydrates the latter at the benzylic carbon with a hydroxyl group derived from water. The protons are lost to the bulk solvent, while the electrons are passed to the heme on the cytochrome subunit, and from there to azurin, a small copper-binding protein that is co-localized with the enzyme in the periplasm. The first hydroxylation forms 4-hydroxybenzyl alcohol; a second hydroxylation converts this into 4-hydroxybenzaldehyde.

## Orthologs
- 4-cresol dehydrogenase (hydroxylating) flavoprotein subunit (pchF, K05797)

## History
- EC 1.17.9.1 created 1983 as EC 1.17.99.1, modified 2001, modified 2011, modified 2015, transferred 2018 to EC 1.17.9.1

## References
- Hopper DJ and Taylor DG. The purification and properties of p-cresol-(acceptor) oxidoreductase (hydroxylating), a flavocytochrome from Pseudomonas putida. Biochem J 167:155-62 (1977) PMID:588247
- McIntire W et al. 8 alpha-O-Tyrosyl-FAD: a new form of covalently bound flavin from p-cresol methylhydroxylase. J Biol Chem 255:6553-5 (1980) PMID:7391034
- Hopper DJ et al. Periplasmic location of p-cresol methylhydroxylase in Pseudomonas putida. FEBS Lett 182:485-8 (1985) PMID:3920077
- Bossert ID et al. Anaerobic oxidation of p-cresol mediated by a partially purified methylhydroxylase from a denitrifying bacterium. J Bacteriol 171:2956-62 (1989) PMID:2722739
- Reeve CD et al. Stereochemical aspects of the oxidation of 4-ethylphenol by the bacterial enzyme  4-ethylphenol methylenehydroxylase. Biochem J 269:815-9 (1990) PMID:1697166
- Peters F et al. Genes, enzymes, and regulation of para-cresol metabolism in Geobacter metallireducens. J Bacteriol 189:4729-38 (2007) PMID:17449613
- Johannes J et al. Purification and characterization of active-site components of the putative p-cresol methylhydroxylase membrane complex from Geobacter metallireducens. J Bacteriol 190:6493-500 (2008) PMID:18658262
